Text mining of the figure suggests these Homo sapiens genes: RAD50, RAD51, MRE11, RAD52, BRCA2, BRCA1, ATRIP, ATM, ATR, MDC1, PML

Caption: Major regulatory steps in the process of DNA damage response (DDR). DNA double strand break (DSB) repair involves the recognition of damage, modification of chromatin at the site of DNA damage, and recruitment of repair factors accompanied with the processes involved in cell cycle check points. Several proteins have been reported to have multiple functions that are involved in the regulation of the DNA DSB repair, whether the damage requires be repaired by either the nonhomologous end-joining (NHEJ) or homologous recombination (HR) pathway. The most commonly known histone modifications appearing immediately after DNA damage are γ-H2AX foci.
Paper: Telomeres, histone code, and DNA damage response. S. Misri, et al. Cytogenet Genome Res. ;122(3-4):297-307. PMC2714185, Fig. 3
Pathway figure: Major regulatory steps in the process of DNA damage response (DDR)
